Nod-like receptor (NLR) signaling pathway
Pan troglodytes pathway, WikiPathways WP914
This pathway was inferred from Homo sapiens pathway WP288(r28883)] with a 50% conversion rate.
Classified as: signaling pathway; signaling pathway pertinent to immunity

Mammalian cells have evolved a set of specialized pattern recognition-molecules (PRMs) to detect conserved molecular motifs present on pathogens known as pathogen-associated-molecular-patterns (PAMPs). NLR proteins (alternatively named NBD-LRR or CATERPILLER) represent one subclass of PRMs that have recently attracted much attention. Their cytoplasmic location differs from the classical PRMs which are mostly membrane spanning receptors (such as the Toll-like-receptors (TLRs) or lectins) and accordingly NLRs were proposed to be activated mainly by intracellular bacterial pathogens.

How the pathway is wired (the order is not curated; it follows the arrows of the diagram):
1. MDP -> Nod2 (dashed line)
2. TriDAP -> Nod1 (dashed line)
3. CARD is linked to CARD
4. Nod1 (CARD) -> KD (CARD)
5. KD (CARD) -> TAB1; TAB2 (MAP3K7)
6. TAB1; TAB2 (MAP3K7) -> MAPK
7. TAB1; TAB2 (MAP3K7) -> EPHB2
8. TAB1; TAB2 (MAP3K7) -> MAPK8
9. TAB1; TAB2 (MAP3K7) -> K63-linked Ub (CHUK, IKBKG, IKBKB)
10. K63-linked Ub (CHUK, IKBKG, IKBKB) -> IκBα (RelA:p50 complex)
11. IκBα (RelA:p50 complex) -> degradation (dashed line)
12. IκBα (RelA:p50 complex) -> transcription (dashed line)
13. DAMPS -> NALP3 inflammasome (dashed line)
14. NALP3 inflammasome -> IL-1β and IL-18 (dashed line)
15. ERBB2IP (ERBIN) -| Nod2 (CARD)
16. Nod2 (CARD) -> KD (CARD)

Members (8): ERBIN, CHUK, IKBKG, RELA, MAPK8, EPHB2, MAP3K7, IKBKB

Compounds: DAMPS, TriDAP, MDP

Diagram labels: Caspase-1; NALP3; RIP2; ASC; Inflammasome pathway
References:
- Mariathasan S et al. (2007) Inflammasome adaptors and sensors: intracellular regulators of infection and inflammation. Nat Rev Immunol. PMID 17186029
- Carneiro LA et al. (2008) Nod-like proteins in inflammation and disease. J Pathol. PMID 18161746
- Kufer TA (2008) Signal transduction pathways used by NLR-type innate immune receptors. Mol Biosyst. PMID 18414735
- Shaw MH et al. (2008) NOD-like receptors (NLRs): bona fide intracellular microbial sensors. Curr Opin Immunol. PMID 18585455
- Meylan E et al. (2006) Intracellular pattern recognition receptors in the host response. Nature. PMID 16823444
- Fritz JH et al. (2006) Nod-like proteins in immunity, inflammation and disease. Nat Immunol. PMID 17110941